Bifunctional purine biosynthesis protein PURH (gene ATIC, UniProt P31939, HMDBP00882, locus 2q35); also called 5-aminoimidazole-4-carboxamide ribonucleotide formyltransferase, AICAR transformylase, ATIC, IMP cyclohydrolase, IMP synthase, Inosinicase, Phosphoribosylaminoimidazolecarboxamide formyltransferase

Organism: Homo sapiens
Type: enzyme
EC: 2.1.2.3, 3.5.4.10
Location: Cytoplasmic
General function: Involved in IMP cyclohydrolase activity
Specific function: Bifunctional enzyme that catalyzes 2 steps in purine biosynthesis.
Domains: MGS (PF02142), AICARFT_IMPCHas (PF01808)

Reactions
reaction R04560 (experimental data)
Inosinic acid + Water = Phosphoribosyl formamidocarboxamide (experimental data; R01127)

Pathways
Adenine phosphoribosyltransferase deficiency (APRT) (SMP00535); Adenosine Deaminase Deficiency (SMP00144); Adenylosuccinate Lyase Deficiency (SMP00167); AICA-Ribosiduria (SMP00168); Azathioprine Action Pathway (SMP00427); Gout or Kelley-Seegmiller Syndrome (SMP00365); IMP biosynthesis via de novo pathway; Lesch-Nyhan Syndrome (LNS) (SMP00364); Mercaptopurine Action Pathway (SMP00428); Mitochondrial DNA depletion syndrome (SMP00536); Molybdenum Cofactor Deficiency (SMP00203); Myoadenylate deaminase deficiency (SMP00537); One carbon pool by folate (map00670); Purine metabolism (map00230); Purine metabolism (map00230); Purine Nucleoside Phosphorylase Deficiency (SMP00210); Thioguanine Action Pathway (SMP00430); Xanthine Dehydrogenase Deficiency (Xanthinuria) (SMP00220); Xanthinuria type I (SMP00512); Xanthinuria type II (SMP00513)

Associated metabolites
Tetrahydrofolic acid; 10-Formyltetrahydrofolate; Phosphoribosyl formamidocarboxamide; AICAR (PMID 17139284, 17016423, 10592235); Inosinic acid; Water; 5-Aminoimidazole-4-carboxamide; Methotrexate (PMID 17586865); Pemetrexed (PMID 12571811, 11524555, 19549896); Guanosine monophosphate (PMID 17139284, 17016423, 10592235)

Gene Ontology
Biological process: purine nucleobase metabolic process; purine ribonucleoside monophosphate biosynthetic process; organ regeneration; 'de novo' IMP biosynthetic process
Cellular component: cytosol; mitochondrion
Function: imp cyclohydrolase activity; cyclohydrolase activity; phosphoribosylaminoimidazolecarboxamide formyltransferase activity; transferase activity; catalytic activity; hydrolase activity; hydrolase activity, acting on carbon-nitrogen (but not peptide) bonds; transferase activity, transferring one-carbon groups; methyltransferase activity; hydrolase activity, acting on carbon-nitrogen (but not peptide) bonds, in cyclic amidines; glycine hydroxymethyltransferase activity; hydroxymethyl-, formyl- and related transferase activity
Molecular function: phosphoribosylaminoimidazolecarboxamide formyltransferase activity; IMP cyclohydrolase activity
Process: cellular nitrogen compound metabolic process; nitrogen compound metabolic process; nucleotide metabolic process; metabolic process; nucleobase, nucleoside, nucleotide and nucleic acid metabolic process; nucleobase, nucleoside and nucleotide metabolic process; purine nucleoside monophosphate biosynthetic process; purine ribonucleoside monophosphate biosynthetic process; imp biosynthetic process; purine nucleotide biosynthetic process; purine nucleotide metabolic process; nucleoside phosphate metabolic process

References
PMID 15815621, PMID 15489334, PMID 19608861, PMID 19413330, PMID 18083107, PMID 1286667, PMID 8567683, PMID 8867801, PMID 9378707, PMID 14756553, PMID 14966129, PMID 15114530